MMUT (Homo sapiens): relations recorded in PathBank
The pairs below are inferred automatically from reactions and complexes. Any citations are for those, not for the pair itself.

MMUT catalyses a step that precedes the step catalysed by ALAS1 [PMID 1346616, 1939222, 2095458, 2263504, 2567699, 8990001 and 7 more].